# C1x-C8x:*-*:C1y+C5x-C8x+C8y; C1x-C8x:*-*:C1y+C8y-C8x+C8y; C1y-C8x:O1a-*:C1x+C1x-C8x+C8x; C5x-C8y:*-*:C1x+C8y+O5x-C8x+C8y+O1a
KEGG reaction class RC00803 (atom-type changes at the reaction centre, the different atoms and the matched atoms)

Substrate-product pairs
Scytalone / 1,3,8-Naphthalenertriol

Reactions
Scytalone <=> 1,3,8-Naphthalenertriol + H2O (R02907)
